Apoptosis

Organism: Homo sapiens
Source: Reactome R-HSA-109581; GO: apoptotic process (GO:0006915)

Apoptosis is a distinct form of cell death that is functionally and morphologically different from necrosis. Nuclear chromatin condensation, cytoplasmic shrinking, dilated endoplasmic reticulum, and membrane blebbing characterize apoptosis in general. Mitochondria remain morphologically unchanged. In 1972 Kerr et al introduced the concept of apoptosis as a distinct form of "cell-death", and the mechanisms of various apoptotic pathways are still being revealed today.
The two principal pathways of apoptosis are (1) the Bcl-2 inhibitable or intrinsic pathway induced by various forms of stress like intracellular damage, developmental cues, and external stimuli and (2) the caspase 8/10 dependent or extrinsic pathway initiated by the engagement of death receptors
The caspase 8/10 dependent or extrinsic pathway is a death receptor mediated mechanism that results in the activation of caspase-8 and caspase-10. Activation of death receptors like Fas/CD95, TNFR1, and the TRAIL receptor is promoted by the TNF family of ligands including FASL (APO1L OR CD95L), TNF, LT-alpha, LT-beta, CD40L, LIGHT, RANKL, BLYS/BAFF, and APO2L/TRAIL. These ligands are released in response to microbial infection, or as part of the cellular, humoral immunity responses during the formation of lymphoid organs, activation of dendritic cells, stimulation or survival of T, B, and natural killer (NK) cells, cytotoxic response to viral infection or oncogenic transformation.
The Bcl-2 inhibitable or intrinsic pathway of apoptosis is a stress-inducible process, and acts through the activation of caspase-9 via Apaf-1 and cytochrome c. The rupture of the mitochondrial membrane, a rapid process involving some of the Bcl-2 family proteins, releases these molecules into the cytoplasm. Examples of cellular processes that may induce the intrinsic pathway in response to various damage signals include: auto reactivity in lymphocytes, cytokine deprivation, calcium flux or cellular damage by cytotoxic drugs like taxol, deprivation of nutrients like glucose and growth factors like EGF, anoikis, transactivation of target genes by tumor suppressors including p53.
In many non-immune cells, death signals initiated by the extrinsic pathway are amplified by connections to the intrinsic pathway. The connecting link appears to be the truncated BID (tBID) protein a proteolytic cleavage product mediated by caspase-8 or other enzymes.
References, PMID: 12209154, 12189384, 12505355, 4561027, 14561771, 14634621, 15218528

Parent pathway: Programmed Cell Death
Sub-pathways:
- Caspase activation via extrinsic apoptotic signalling pathway
- Apoptotic execution phase
- Regulation of Apoptosis
- Intrinsic Pathway for Apoptosis

Members (sub-pathways included) (166): ACIN1, ADD1, ADRM1, AKT1, AKT2, AKT3, APAF1, APC, APIP, APPL1, ARHGAP10, AVEN, BAD, BAK1, BAX, BBC3, BCAP31, BCL2, BCL2L1, BCL2L11, BID, BIRC2, BMF, BMX, C1QBP, CARD8, CASP3, CASP6, CASP7, CASP8, CASP9, CD14, CDH1, CDKN2A, CFLAR, CLSPN, CTNNB1, CYCS, DAPK1, DAPK2, DAPK3, DBNL, DCC, DFFA, DFFB, DIABLO, DNM1L, DSG1, DSG2, DSG3, DSP, DYNLL1, DYNLL2, E2F1, FADD, FAS, FASLG, FNTA, GAS2, GSDMD, GSDME, GSN, GZMB, H1-0, H1-1, H1-2, H1-3, H1-4, H1-5, HMGB1, HMGB2, KPNA1, KPNB1, LMNA, LMNB1, LY96, MAGED1, MAPK1, MAPK3, MAPK8, MAPT, NMT1, OCLN, OMA1, OPA1, PAK2, PKP1, PLEC, PMAIP1, PPP1R13B, PPP3CC, PPP3R1, PRKCD, PRKCQ, PSMA1, PSMA2, PSMA3, PSMA4, PSMA5, PSMA6, PSMA7, PSMB1, PSMB2, PSMB3, PSMB4, PSMB5, PSMB6, PSMB7, PSMC1, PSMC2, PSMC3, PSMC4, PSMC5, PSMC6, PSMD1, PSMD11, PSMD12, PSMD13, PSMD14, PSMD2, PSMD3, PSMD6, PSMD7, PSMD8, PTK2, RIPK1, ROCK1, RPS27A, SATB1, SEM1, SEPTIN4, SFN, SPTAN1, STAT3, STK24, STK26, TFDP1, TFDP2, TICAM1, TICAM2, TJP1, TJP2, TLR4, TNFRSF10A, TNFRSF10B, TNFSF10, TP53, TP53BP2, TP63, TP73, TRADD, TRAF2, UACA, UBA52, UBB, UBC, UNC5A, UNC5B, VIM, XIAP, YWHAB, YWHAE, YWHAG, YWHAH, YWHAQ, YWHAZ
Molluscum contagiosum virus subtype 1 genes: MC159L
Human herpesvirus 8 strain GK18 genes: ORF71